Pathway figure: Reprogramming viral immune evasion for a rational design of next-generation vaccines for RNA viruses
Paper: Reprogramming viral immune evasion for a rational design of next-generation vaccines for RNA viruses. Chia-Ming Su, et al. Front Immunol. 2023;14:1172000. PMC10149994, F1
Text mining of the figure suggests these Homo sapiens genes: MAVS, IRF3, IRF9, STAT1, STAT2, LZTR1

Caption: Suppression of IFNs-α/β production and IFN-stimulated gene (ISG) expression during infection by various animal viruses. IFN suppression-deficient viruses have been constructed, and their immunological and clinical outcomes have been examined in their natural host animal species. Vertical arrow (dotted line) divides the IFN signaling to “IFN production pathway” (left) and “IFN signaling JAK-STAT pathway” (right). Bars (red) indicate sites of action by specific viral proteins for IFN suppression. FMDV, foot-and-mouth disease virus (–); PEDV, porcine epidemic diarrhea virus (); MeV, measles virus (–); PRRSV, porcine reproductive and respiratory syndrome virus (–); WNV, West Nile virus (); ZIKV, Zika virus (); DENV, Dengue virus (); BRSV, bovine respiratory syncytial virus (–); RSV, respiratory syncytial virus (, ); IRF, interferon regulatory factor; ISRE, interferon stimulation response element; STAT, signal transducer and activator of transcription. Images were created with BioRender.com.
